MNXR203266: reaction in the MetaNetX namespace

Reaction: (2E,6E)-farnesyl diphosphate = (S,S)-drim-8-en-11-yl diphosphate
Mass and charge balanced.
Compounds:
- (2E,6E)-farnesyl diphosphate (MNXM1363833; chebi:175763), C15H25O7P2, charge -3, SMILES CC(C)=CCC/C(C)=C/CC/C(C)=C/COP(=O)([O-])OP(=O)([O-])[O-]
- (S,S)-drim-8-en-11-yl diphosphate (MNXM1411851; chebi:231796), C15H25O7P2, charge -3, SMILES CC1=C(COP(=O)([O-])OP(=O)([O-])[O-])[C@@]2(C)CCCC(C)(C)[C@@H]2CC1

The same reaction in each source database:
- Rhea 80979: (2E,6E)-farnesyl diphosphate = (S,S)-drim-8-en-11-yl diphosphate
